Possible Homo sapiens genes, matched automatically to the figure's text: NGF, BDNF, RAF1, GRB2, SRF, MOS, NF1, JUND, TNF, TRAF2, FAS, DAXX, MAX, MEF2C, CD14, TAB2, TRAF6, ECSIT, NLK

Caption: MAPK signaling pathway in CNVRs unique to the susceptible line
Paper: Genome-wide identification of copy number variations between two chicken lines that differ in genetic resistance to Marek’s disease. Yiyuan Yan, et al. BMC Genomics. 2015;16:843. PMC4619206, F4
Pathway figure: MAPK signaling pathway in CNVRs unique to the susceptible line
